Caption: The Inhibition of CAD and CAld5H Activity by Monolignol Pathway Intermediates.The intensity of the red lines indicates the extent of inhibition.
Paper: Complete Proteomic-Based Enzyme Reaction and Inhibition Kinetics Reveal How Monolignol Biosynthetic Enzyme Families Affect Metabolic Flux and Lignin in Populus trichocarpa. Jack P. Wang, et al. Plant Cell. 2014 Mar;26(3):894-914. PMC4001400, F5
Pathway figure: The Inhibition of CAD and CAld5H Activity by Monolignol Pathway Intermediates.The intensity of the red lines indicates the extent of inhibition
